Nicotinate D-ribonucleoside + Orthophosphate = Nicotinic acid + D-Ribose 1-phosphate ( Nicotinate and Nicotinamide metabolism )
Source: INOH, through Pathway Commons. Organism: Homo sapiens.
Genes (1): PNP
Small molecules (5): D-Ribose 1-phosphate; D-ribosylnicotinic acid; Nicotinate; Nicotinic acid; Orthophosphate
The pairs below are inferred automatically from reactions and complexes. Any citations are for those, not for the pair itself. Where INOH names a whole class, such as kinases, every member is listed, tested or not.

Network:
- Each of Nicotinic acid, D-Ribose 1-phosphate, Nicotinate, D-ribosylnicotinic acid is consumed under control of PNP.
- Each of Nicotinic acid, D-Ribose 1-phosphate, Nicotinate is used to produce D-ribosylnicotinic acid.
- D-ribosylnicotinic acid is used to produce D-Ribose 1-phosphate, Nicotinate, Nicotinic acid.
- PNP controls production of D-Ribose 1-phosphate, D-ribosylnicotinic acid, Nicotinate, Nicotinic acid.
- Each of Nicotinic acid, Nicotinate reacts with D-Ribose 1-phosphate.
- D-Ribose 1-phosphate reacts with Nicotinate.
- Orthophosphate reacts with D-ribosylnicotinic acid.